Reaction: L-Malate <-> H2O + Fumarate (SABIO-RK)

Arabidopsis thaliana: fumarate hydratase (EC 4.2.1.2), FUM1 (P93033). Source: The complex allosteric and redox regulation of the fumarate hydratase and malate dehydratase reactions of Arabidopsis thaliana Fumarase 1 and 2 gives clues for understanding the massive accumulation of fumarate (PMID 29688630).
  Fumarate + H2O => L-Malate; tissue leaf; rate law Michaelis-Menten; recombinant; 30 °C; Vmax 0.00125 ± 6.5e-05 mol s^-1 g^-1, Km(Fumarate) 0.0007 ± 0.0001 M, concentration(Fumarate) 0 to 0.002 M, kcat/Km(Fumarate) 3e+04 M^-1 s^-1
  L-Malate => Fumarate + H2O; tissue leaf; rate law Michaelis-Menten; recombinant; 30 °C; kcat/Km(L-Malate) 8500 M^-1 s^-1, Vmax 0.0009167 ± 2.167e-05 mol s^-1 g^-1, concentration(L-Malate) 0 to 0.012 M, Km(L-Malate) 0.0018 ± 0.0002 M
  H2O + Fumarate => L-Malate; tissue leaf; inhibited by Oxaloacetate; rate law Michaelis-Menten; recombinant; 30 °C; concentration(Fumarate) 0 to 0.002 M, Km(Fumarate) 0.0005 ± 0.0001 M, Vmax 0.0004783 ± 3.333e-05 mol s^-1 g^-1, kcat/Km(Fumarate) 8500 M^-1 s^-1, concentration(Oxaloacetate) 0.003 M
  L-Malate => Fumarate + H2O; tissue leaf; activated by Oxaloacetate; rate law Michaelis-Menten; recombinant; 30 °C; concentration(Oxaloacetate) 0.003 M, concentration(L-Malate) 0 to 0.012 M, kcat/Km(L-Malate) 3.7e+04 M^-1 s^-1, Vmax 0.001167 ± 8.333e-05 mol s^-1 g^-1, Km(L-Malate) 0.0005 ± 0.0002 M
  L-Malate => Fumarate + H2O; tissue leaf; activated by Asparagine; rate law Michaelis-Menten; recombinant; 30 °C; Vmax 0.001485 ± 7.167e-05 mol s^-1 g^-1, concentration(Asparagine) 0.003 M, kcat/Km(L-Malate) 4.13e+04 M^-1 s^-1, Km(L-Malate) 0.0006 ± 0.0002 M, concentration(L-Malate) 0 to 0.012 M
  L-Malate => Fumarate + H2O; tissue leaf; activated by Glutamine; rate law Michaelis-Menten; recombinant; 30 °C; kcat/Km(L-Malate) 4.1e+04 M^-1 s^-1, Vmax 0.001467 ± 0.0001 mol s^-1 g^-1, Km(L-Malate) 0.0006 ± 0.0001 M, concentration(Glutamine) 0.003 M, concentration(L-Malate) 0 to 0.012 M
  L-Malate => Fumarate + H2O; tissue leaf; activated by Glutamine, Asparagine; rate law Michaelis-Menten; recombinant; 30 °C; concentration(Glutamine) 0.003 M, kcat/Km(L-Malate) 5.23e+04 M^-1 s^-1, Km(L-Malate) 0.0005 ± 0.0001 M, concentration(Asparagine) 0.003 M, concentration(L-Malate) 0 to 0.012 M, Vmax 0.00157 ± 3.667e-05 mol s^-1 g^-1
  Fumarate + H2O => L-Malate; tissue leaf; rate law Michaelis-Menten; recombinant; 30 °C; kcat/Km(Fumarate) 2000 M^-1 s^-1, Vmax 0.0001717 ± 1.167e-05 mol s^-1 g^-1, concentration(Fumarate) 0 to 0.002 M, Km(Fumarate) 0.0014 ± 0.0002 M
  L-Malate => Fumarate + H2O; tissue leaf; rate law Michaelis-Menten; recombinant; 30 °C; concentration(L-Malate) 0 to 0.012 M, Vmax 0.0001033 ± 3.333e-05 mol s^-1 g^-1, kcat/Km(L-Malate) 300 M^-1 s^-1, Km(L-Malate) 0.0063 ± 0.0003 M
  H2O + Fumarate => L-Malate; tissue leaf; activated by Glucose 6-phosphate; rate law Activation; recombinant; 30 °C; Activation constant(Glucose 6-phosphate) 0.0019 M
  L-Malate => Fumarate + H2O; tissue leaf; inhibited by Glucose 6-phosphate; rate law Inhibition; recombinant; 30 °C; Ki(Glucose 6-phosphate) 0.0008 M
  H2O + Fumarate => L-Malate; tissue leaf; inhibited by Phosphoenolpyruvate; rate law Inhibition; recombinant; 30 °C; Ki(Phosphoenolpyruvate) 0.0006 M
  L-Malate => Fumarate + H2O; tissue leaf; inhibited by Phosphoenolpyruvate; rate law Inhibition; recombinant; 30 °C; Ki(Phosphoenolpyruvate) 0.0012 M
  L-Malate => H2O + Fumarate; tissue leaf; activated by Pyruvate; rate law Activation; recombinant; 30 °C; Activation constant(Pyruvate) 0.0024 M
  Fumarate + H2O => L-Malate; tissue leaf; inhibited by Citrate; rate law Inhibition; recombinant; 30 °C; Ki(Citrate) 0.0008 M
  L-Malate => H2O + Fumarate; tissue leaf; inhibited by Citrate; rate law Inhibition; recombinant; 30 °C; Ki(Citrate) 0.0029 M
  L-Malate => Fumarate + H2O; tissue leaf; inhibited by Succinate; rate law Inhibition; recombinant; 30 °C; Ki(Succinate) 0.0029 M
  H2O + Fumarate => L-Malate; tissue leaf; inhibited by Oxaloacetate; rate law Inhibition; recombinant; 30 °C; Ki(Oxaloacetate) 0.0008 M
  L-Malate => Fumarate + H2O; tissue leaf; activated by Oxaloacetate; rate law Activation; recombinant; 30 °C; Activation constant(Oxaloacetate) 0.0011 M
  L-Malate => H2O + Fumarate; tissue leaf; activated by Asparagine; rate law Activation; recombinant; 30 °C; Activation constant(Asparagine) 0.0012 M
  L-Malate => H2O + Fumarate; tissue leaf; activated by Glutamine; rate law Activation; recombinant; 30 °C; Activation constant(Glutamine) 0.0011 M
  H2O + Fumarate => L-Malate; tissue leaf; inhibited by ATP; rate law Inhibition; recombinant; 30 °C; Ki(ATP) 3e-05 M
  L-Malate => Fumarate + H2O; tissue leaf; inhibited by ATP; rate law Inhibition; recombinant; 30 °C; Ki(ATP) 0.00016 M
  H2O + Fumarate => L-Malate; tissue leaf; inhibited by ADP; rate law Inhibition; recombinant; 30 °C; Ki(ADP) 0.00016 M
  L-Malate => H2O + Fumarate; tissue leaf; inhibited by ADP; rate law Inhibition; recombinant; 30 °C; Ki(ADP) 4e-05 M
Arabidopsis thaliana: fumarate hydratase (EC 4.2.1.2), FUM2 (Q9FI53). Source: The complex allosteric and redox regulation of the fumarate hydratase and malate dehydratase reactions of Arabidopsis thaliana Fumarase 1 and 2 gives clues for understanding the massive accumulation of fumarate (PMID 29688630).
  H2O + Fumarate => L-Malate; tissue leaf; rate law Michaelis-Menten; recombinant; 30 °C; Km(Fumarate) 0.0004 ± 0.0001 M, concentration(Fumarate) 0 to 0.002 M, Vmax 0.001292 ± 8.333e-05 mol s^-1 g^-1, kcat/Km(Fumarate) 5.76e+04 M^-1 s^-1
  L-Malate => Fumarate + H2O; tissue leaf; rate law Michaelis-Menten; recombinant; 30 °C; concentration(L-Malate) 0 to 0.012 M, kcat/Km(L-Malate) 8700 M^-1 s^-1, Km(L-Malate) 0.0006 ± 0.0001 M, Vmax 0.0002983 ± 3.333e-05 mol s^-1 g^-1
  Fumarate + H2O => L-Malate; tissue leaf; rate law Michaelis-Menten; recombinant; 30 °C; kcat/Km(Fumarate) 4.43e+04 M^-1 s^-1, concentration(Fumarate) 0 to 0.002 M, Km(Fumarate) 0.0005 ± 0.0001 M, Vmax 0.001242 ± 5e-05 mol s^-1 g^-1
  L-Malate => Fumarate + H2O; tissue leaf; rate law Michaelis-Menten; recombinant; 30 °C; concentration(L-Malate) 0 to 0.012 M, Km(L-Malate) 0.0017 ± 0.0003 M, kcat/Km(L-Malate) 8700 M^-1 s^-1, Vmax 0.000825 ± 5.833e-05 mol s^-1 g^-1
  H2O + Fumarate => L-Malate; tissue leaf; rate law Michaelis-Menten; recombinant; 30 °C; Vmax 0.001108 ± 6.667e-05 mol s^-1 g^-1, Km(Fumarate) 0.0005 ± 0.0002 M, kcat/Km(Fumarate) 3.66e+04 M^-1 s^-1, concentration(Fumarate) 0 to 0.002 M
  L-Malate => Fumarate + H2O; tissue leaf; rate law Michaelis-Menten; recombinant; 30 °C; Vmax 0.000955 ± 0.0001 mol s^-1 g^-1, kcat/Km(L-Malate) 9000 M^-1 s^-1, Km(L-Malate) 0.0019 ± 0.0002 M, concentration(L-Malate) 0 to 0.012 M
  H2O + Fumarate => L-Malate; tissue leaf; inhibited by Oxaloacetate; rate law Michaelis-Menten; recombinant; 30 °C; Vmax 0.0002667 ± 1.333e-05 mol s^-1 g^-1, kcat/Km(Fumarate) 9700 M^-1 s^-1, concentration(Fumarate) 0 to 0.002 M, Km(Fumarate) 0.0005 ± 0.0002 M, concentration(Oxaloacetate) 0.003 M
  L-Malate => Fumarate + H2O; tissue leaf; activated by Oxaloacetate; rate law Michaelis-Menten; recombinant; 30 °C; concentration(L-Malate) 0 to 0.012 M, kcat/Km(L-Malate) 3.78e+04 M^-1 s^-1, concentration(Oxaloacetate) 0.003 M, Km(L-Malate) 0.0006 ± 0.0001 M, Vmax 0.001267 ± 6.667e-05 mol s^-1 g^-1
  L-Malate => H2O + Fumarate; tissue leaf; activated by Asparagine; rate law Michaelis-Menten; recombinant; 30 °C; Km(L-Malate) 0.0005 ± 0.0001 M, Vmax 0.001617 ± 6.667e-05 mol s^-1 g^-1, concentration(L-Malate) 0 to 0.012 M, kcat/Km(L-Malate) 5.77e+04 M^-1 s^-1, concentration(Asparagine) 0.003 M
  L-Malate => Fumarate + H2O; tissue leaf; activated by Glutamine; rate law Michaelis-Menten; recombinant; 30 °C; concentration(Glutamine) 0.003 M, kcat/Km(L-Malate) 7.3e+04 M^-1 s^-1, Km(L-Malate) 0.0004 ± 0.0002 M, concentration(L-Malate) 0 to 0.012 M, Vmax 0.001633 ± 8.333e-05 mol s^-1 g^-1
  L-Malate => H2O + Fumarate; tissue leaf; activated by Glutamine, Asparagine; rate law Michaelis-Menten; recombinant; 30 °C; Km(L-Malate) 0.0004 ± 0.0001 M, Vmax 0.00165 ± 0.0001 mol s^-1 g^-1, concentration(Glutamine) 0.003 M, concentration(Asparagine) 0.003 M, kcat/Km(L-Malate) 7.82e+04 M^-1 s^-1, concentration(L-Malate) 0 to 0.012 M
  H2O + Fumarate => L-Malate; tissue leaf; rate law Michaelis-Menten; recombinant; 30 °C; concentration(Fumarate) 0 to 0.002 M, kcat/Km(Fumarate) 5100 M^-1 s^-1, Km(Fumarate) 0.0007 ± 0.0002 M, Vmax 0.0002167 ± 3.333e-05 mol s^-1 g^-1
  L-Malate => H2O + Fumarate; tissue leaf; rate law Michaelis-Menten; recombinant; 30 °C; Km(L-Malate) 0.0024 ± 0.0003 M, Vmax 0.0004683 ± 6.667e-05 mol s^-1 g^-1, kcat/Km(L-Malate) 3600 M^-1 s^-1, concentration(L-Malate) 0 to 0.012 M
  Fumarate + H2O => L-Malate; tissue leaf; inhibited by Phosphoenolpyruvate; rate law Inhibition; recombinant; 30 °C; Ki(Phosphoenolpyruvate) 0.0007 M
  Fumarate + H2O => L-Malate; tissue leaf; inhibited by Pyruvate; rate law Inhibition; recombinant; 30 °C; Ki(Pyruvate) 0.0016 M
  H2O + Fumarate => L-Malate; tissue leaf; inhibited by Citrate; rate law Inhibition; recombinant; 30 °C; Ki(Citrate) 0.0005 M
  L-Malate => H2O + Fumarate; tissue leaf; inhibited by Citrate; rate law Inhibition; recombinant; 30 °C; Ki(Citrate) 0.0026 M
  L-Malate => Fumarate + H2O; tissue leaf; inhibited by Succinate; rate law Inhibition; recombinant; 30 °C; Ki(Succinate) 0.0011 M
  H2O + Fumarate => L-Malate; tissue leaf; inhibited by 2-Oxoglutarate; rate law Inhibition; recombinant; 30 °C; Ki(2-Oxoglutarate) 0.0008 M
  Fumarate + H2O => L-Malate; tissue leaf; inhibited by Oxaloacetate; rate law Inhibition; recombinant; 30 °C; Ki(Oxaloacetate) 0.0012 M
  L-Malate => Fumarate + H2O; tissue leaf; activated by Oxaloacetate; rate law Activation; recombinant; 30 °C; Activation constant(Oxaloacetate) 0.0012 M
  L-Malate => Fumarate + H2O; tissue leaf; activated by Asparagine; rate law Activation; recombinant; 30 °C; Activation constant(Asparagine) 0.0008 M
  L-Malate => Fumarate + H2O; tissue leaf; activated by Glutamine; rate law Activation; recombinant; 30 °C; Activation constant(Glutamine) 0.0011 M
  Fumarate + H2O => L-Malate; tissue leaf; inhibited by ATP; rate law Inhibition; recombinant; 30 °C; Ki(ATP) 3e-05 M
  L-Malate => Fumarate + H2O; tissue leaf; inhibited by ATP; rate law Inhibition; recombinant; 30 °C; Ki(ATP) 0.0003 M
  H2O + Fumarate => L-Malate; tissue leaf; inhibited by ADP; rate law Inhibition; recombinant; 30 °C; Ki(ADP) 0.0002 M
  L-Malate => Fumarate + H2O; tissue leaf; inhibited by ADP; rate law Inhibition; recombinant; 30 °C; Ki(ADP) 6e-05 M
Corynebacterium glutamicum: fumarate hydratase (EC 4.2.1.2), fumC (Q8NRN8). Source: Purification and characterization of fumarase from Corynebacterium glutamicum (PMID 16717409).
  Fumarate + H2O => L-Malate; rate law Michaelis-Menten; pH 6, 20 °C; Keq 6.4, Km(Fumarate) 0.0042 M, concentration(Fumarate) 0 to 0.01 M, kcat 720 s^-1
  H2O + Fumarate => L-Malate; rate law Michaelis-Menten; pH 6, 20 °C; Km(Fumarate) 0.00081 M, kcat 310 s^-1, concentration(Fumarate) 0 to 0.01 M, Keq 16
  Fumarate + H2O => L-Malate; rate law Michaelis-Menten; pH 7, 20 °C; Km(Fumarate) 0.0038 M, Keq 6.1, kcat 730 s^-1, concentration(Fumarate) 0 to 0.01 M
  H2O + Fumarate => L-Malate; rate law Michaelis-Menten; pH 7, 20 °C; Keq 19, kcat 430 s^-1, concentration(Fumarate) 0 to 0.01 M, Km(Fumarate) 0.00038 M
  Fumarate + H2O => L-Malate; rate law Michaelis-Menten; pH 8, 20 °C; Keq 4.6, concentration(Fumarate) 0 to 0.01 M, Km(Fumarate) 0.0031 M, kcat 510 s^-1
  H2O + Fumarate => L-Malate; rate law Michaelis-Menten; pH 8, 20 °C; Km(Fumarate) 0.00067 M, kcat 650 s^-1, Keq 17, concentration(Fumarate) 0 to 0.01 M
  L-Malate => H2O + Fumarate; rate law Michaelis-Menten; pH 6, 20 °C; Keq 6.4, kcat 48 s^-1, concentration(L-Malate) 0 to 0.05 M, Km(L-Malate) 0.0018 M
  L-Malate => H2O + Fumarate; rate law Michaelis-Menten; pH 6, 20 °C; Keq 16, Km(L-Malate) 0.0014 M, concentration(L-Malate) 0 to 0.05 M, kcat 34 s^-1
  L-Malate => H2O + Fumarate; rate law Michaelis-Menten; pH 7, 20 °C; Keq 6.1, kcat 200 s^-1, Km(L-Malate) 0.0063 M, concentration(L-Malate) 0 to 0.05 M
  L-Malate => Fumarate + H2O; rate law Michaelis-Menten; pH 7, 20 °C; Keq 19, kcat 110 s^-1, concentration(L-Malate) 0 to 0.05 M, Km(L-Malate) 0.0018 M
  L-Malate => H2O + Fumarate; rate law Michaelis-Menten; pH 8, 20 °C; concentration(L-Malate) 0 to 0.05 M, kcat 460 s^-1, Km(L-Malate) 0.013 M, Keq 4.6
  L-Malate => Fumarate + H2O; rate law Michaelis-Menten; pH 8, 20 °C; Keq 17, concentration(L-Malate) 0 to 0.05 M, kcat 290 s^-1, Km(L-Malate) 0.005 M
  L-Malate => H2O + Fumarate; inhibited by Pyromellitate; rate law Competitive inhibition; pH 7.3, 20 °C; concentration(L-Malate) 0.002 to 0.02 M, Ki(Pyromellitate) 0.0013 M, concentration(unknown compound) 0.004 mg/ml
  L-Malate => Fumarate + H2O; inhibited by D-Tartrate; rate law Competitive inhibition; pH 7.3, 20 °C; concentration(L-Malate) 0.002 to 0.02 M, Ki(D-Tartrate) 0.016 M, concentration(unknown compound) 0.0004 mg/ml
  L-Malate => Fumarate + H2O; inhibited by meso-Tartrate; rate law Competitive inhibition; pH 7.3, 20 °C; concentration(L-Malate) 0.002 to 0.02 M, Ki(meso-Tartrate) 0.00011 M, concentration(unknown compound) 0.0004 mg/ml
  L-Malate => Fumarate + H2O; inhibited by D-Malate; rate law Mixed inhibition; pH 7.3, 20 °C; concentration(unknown compound) 0.0004 mg/ml, Ki(D-Malate) 0.0025 M, concentration(L-Malate) 0.002 to 0.02 M, Ki(D-Malate) 0.012 M
  Fumarate + H2O => L-Malate; inhibited by ATP; rate law Competitive inhibition; pH 7, 20 °C; concentration(ATP) 0 to 0.002 M, Ki(ATP) 0.00083 M, concentration(Fumarate) 0.00066 to 0.005 M
  Fumarate + H2O => L-Malate; inhibited by ATP; rate law Mixed inhibition; pH 7.3, 20 °C; concentration(Fumarate) 0.00066 to 0.01 M, Ki(ATP) 0.0016 M, Ki(ATP) 0.0003 M, concentration(ATP) 0 to 0.001 M
Escherichia coli: fumarate hydratase (EC 4.2.1.2).
  L-Malate => H2O + Fumarate; rate law Michaelis-Menten; 25 °C; Km(L-Malate) 0.0011 M, Vmax 9.833e-05 mol s^-1 g^-1, concentration(L-Malate) 0.00033 to 0.032 M
  H2O + Fumarate => L-Malate; rate law Michaelis-Menten; 25 °C; Vmax 0.00011 mol s^-1 g^-1, Km(Fumarate) 0.00015 M, concentration(Fumarate) 5e-05 to 0.00066 M
  H2O + Fumarate => L-Malate; rate law Michaelis-Menten; 25 °C; concentration(Fumarate) 5e-05 to 0.00066 M, Km(Fumarate) 0.0017 M, Vmax 1e-05 mol s^-1 g^-1
  H2O + Fumarate => L-Malate; rate law Michaelis-Menten; 25 °C; Km(Fumarate) 0.00039 M, concentration(Fumarate) 5e-05 to 0.00066 M, Vmax 1.667e-05 mol s^-1 g^-1
  L-Malate => Fumarate + H2O; pH 7.5, 25 °C; kcat 3100 s^-1, Km(L-Malate) 0.0007 M
  L-Malate => Fumarate + H2O; pH 7.5, 25 °C; kcat 300 s^-1, Km(L-Malate) 0.003 M
  Fumarate + H2O => L-Malate; pH 7.5, 25 °C; Km(Fumarate) 0.0006 M
  L-Malate => H2O + Fumarate; pH 7.9; Vmax 0.002977 mol s^-1 g^-1, Km(L-Malate) 0.000857 M, kcat 595.2 s^-1, kcat/Km(L-Malate) 6.95e+05 M^-1 s^-1
  H2O + Fumarate => L-Malate; pH 7.9; Km(Fumarate) 0.000207 M, Vmax 0.005747 mol s^-1 g^-1, kcat 1149 s^-1, kcat/Km(Fumarate) 5.56e+06 M^-1 s^-1
Escherichia coli: fumarate hydratase (EC 4.2.1.2). Source: Variant tricarboxylic acid cycle in Mycobacterium tuberculosis: identification of alpha-ketoglutarate decarboxylase (PMID 16027371).
  L-Malate => Fumarate + H2O
Escherichia coli: fumarate hydratase (EC 4.2.1.2), fumC (P05042). Source: Purification and characterization of two types of fumarase from Escherichia coli (PMID 1917897).
  L-Malate => H2O + Fumarate; pH 7.3, 30 °C; Km(L-Malate) 5e-05 M
  L-Malate => H2O + Fumarate; inhibited by Pyromellitate; rate law Inhibition; pH 7.3, 30 °C; Ki(Pyromellitate) 1.2e-06 M
Escherichia coli: fumarate hydratase (EC 4.2.1.2), fumC (P05042). Source: Two biochemically distinct classes of fumarase in Escherichia coli (PMID 3282546).
  L-Malate => Fumarate + H2O; rate law Michaelis-Menten; 25 °C; Km(L-Malate) 0.00294 M, Vmax 1.667e-05 mol s^-1 g^-1, concentration(L-Malate) 0.00033 to 0.032 M
Escherichia coli: fumarate hydratase (EC 4.2.1.2), fumC (P05042), fumC (Q8FHA7), fumC (Q8X769). Source: The role of the allosteric B site in the fumarase reaction (PMID 14990798).
  L-Malate => Fumarate + H2O
  L-Malate => H2O + Fumarate
  L-Malate => H2O + Fumarate; inhibited by S-2,3-dicarboxyaziridine; pH 7.5, 25 °C; concentration(L-Malate) 0.0003 to 0.003 M, concentration(S-2,3-dicarboxyaziridine) 8e-05 M, Ki(S-2,3-dicarboxyaziridine) 1.9e-05 M
  Fumarate + H2O => L-Malate
Escherichia coli: fumarate hydratase (EC 4.2.1.2), fumC (P05042), fumC (Q8X769), fumC (Q8FHA7). Source: The role of the allosteric B site in the fumarase reaction (PMID 14990798).
  H2O + Fumarate => L-Malate
  H2O + Fumarate => L-Malate; inhibited by meso-Tartrate
  values for wildtype, pH 7.5, 25.0 °C: kcat/Km(Fumarate) 6e+05 M^-1 s^-1
  values for mutant R126A/H129N, pH 7.5, 25.0 °C: kcat/Km(Fumarate) 1.7e+04 M^-1 s^-1
  values for mutant K127D, pH 7.5, 25.0 °C: kcat/Km(Fumarate) 7.5e+05 M^-1 s^-1
  values for mutant R126A, pH 7.5, 25.0 °C: kcat/Km(Fumarate) 5e+04 M^-1 s^-1
  values for mutant H129N, pH 7.5, 25.0 °C: kcat/Km(Fumarate) 6e+05 M^-1 s^-1
  values for mutant K127D, pH 7.5, 20.0 °C: kcat/Km(Fumarate) 1 M^-1 s^-1
Escherichia coli: fumarate hydratase (EC 4.2.1.2), fumA (P0AC33). Source: Fumarase a from Escherichia coli: purification and characterization as an iron-sulfur cluster containing enzyme (PMID 1329945).
  L-Malate => H2O + Fumarate; cofactor [4Fe-4S] cluster; concentration(Enzyme) 1.5 mg/ml, Kd(L-Malate) 0.0007 M
Escherichia coli: fumarate hydratase (EC 4.2.1.2), fumA (P0AC33). Source: Purification and characterization of two types of fumarase from Escherichia coli (PMID 1917897).
  L-Malate => H2O + Fumarate; pH 7.3, 30 °C; Km(L-Malate) 4.9e-05 M
  L-Malate => Fumarate + H2O; inhibited by Pyromellitate; rate law Inhibition; pH 7.3, 30 °C; Ki(Pyromellitate) 2e-05 M
Escherichia coli: fumarate hydratase (EC 4.2.1.2), fumB (P14407). Source: Two biochemically distinct classes of fumarase in Escherichia coli (PMID 3282546).
  L-Malate => H2O + Fumarate; rate law Michaelis-Menten; 25 °C; Vmax 8.333e-06 mol s^-1 g^-1, Km(L-Malate) 0.00063 M, concentration(L-Malate) 0.00033 to 0.032 M
Escherichia coli: fumarate hydratase (EC 4.2.1.2), fumC (Q8FHA7), fumC (P05042), fumC (Q8X769). Source: The role of the allosteric B site in the fumarase reaction (PMID 14990798).
  L-Malate => H2O + Fumarate
  L-Malate => Fumarate + H2O
  Fumarate + H2O => L-Malate
  H2O + Fumarate => L-Malate; inhibited by meso-Tartrate
  values for wildtype, pH 7.5, 25.0 °C: kcat/Km(L-Malate) 4.3e+05 M^-1 s^-1, kcat/Km(Fumarate) 6e+05 M^-1 s^-1
  values for mutant R126A, pH 7.5, 25.0 °C: kcat/Km(L-Malate) 3.3e+04 M^-1 s^-1, kcat/Km(Fumarate) 5e+04 M^-1 s^-1
  values for mutant H129N, pH 7.5, 25.0 °C: kcat/Km(L-Malate) 6e+05 M^-1 s^-1, kcat/Km(Fumarate) 6e+05 M^-1 s^-1
  values for mutant R126A/H129N, pH 7.5, 25.0 °C: kcat/Km(L-Malate) 7500 M^-1 s^-1, kcat/Km(Fumarate) 1.7e+04 M^-1 s^-1
  values for wildtype, pH 7.56, 15.0 °C: kcat/Km(Fumarate) 1 M^-1 s^-1
  values for mutant R126A/H129N, pH 1.8, 20.0 °C: kcat/Km(Fumarate) 1.6 M^-1 s^-1
  values for mutant K127D, pH 7.5, 25.0 °C: kcat/Km(Fumarate) 7.5e+05 M^-1 s^-1
  values for mutant K127D, pH 7.5, 20.0 °C: kcat/Km(Fumarate) 1 M^-1 s^-1
Escherichia coli: fumarate hydratase (EC 4.2.1.2), fumC (Q8X769), fumC (P05042), fumC (Q8FHA7). Source: The role of the allosteric B site in the fumarase reaction (PMID 14990798).
  L-Malate => H2O + Fumarate; inhibited by S-2,3-dicarboxyaziridine
  values for wildtype, pH 7.5, 25.0 °C: kcat/Km(L-Malate) 4.3e+05 M^-1 s^-1
  values for mutant R126A, pH 7.5, 25.0 °C: kcat/Km(L-Malate) 3.3e+04 M^-1 s^-1
  values for mutant H129N, pH 7.5, 25.0 °C: kcat/Km(L-Malate) 6e+05 M^-1 s^-1
  values for mutant R126A/H129N, pH 7.5, 25.0 °C: kcat/Km(L-Malate) 7500 M^-1 s^-1
  values for wildtype, pH 7.56, 15.0 °C: kcat/Km(Fumarate) 1 M^-1 s^-1
  values for mutant R126A/H129N, pH 1.8, 20.0 °C: kcat/Km(Fumarate) 1.6 M^-1 s^-1
Escherichia coli: fumarate hydratase (EC 4.2.1.2), fumC (Q8X769), fumC (Q8FHA7), fumC (P05042). Source: The role of the allosteric B site in the fumarase reaction (PMID 14990798).
  L-Malate => Fumarate + H2O; pH 7.5, 25 °C; kcat/Km(L-Malate) 4.3e+05 M^-1 s^-1, kcat 129 s^-1
  Fumarate + H2O => L-Malate; pH 7.5, 25 °C; kcat/Km(Fumarate) 6e+05 M^-1 s^-1, kcat 60 s^-1
  H2O + Fumarate => L-Malate; inhibited by meso-Tartrate; pH 7.5, 25 °C; Ki(meso-Tartrate) 6e-07 M, concentration(meso-Tartrate) 0.001 M, concentration(Fumarate) 0.0002 to 0.004 M
  Fumarate + H2O => L-Malate; inhibited by meso-Tartrate
  L-Malate => Fumarate + H2O; pH 7.56, 15 °C; kcat/Km(Fumarate) 1 M^-1 s^-1, kcat 1.75 s^-1
Helicobacter pylori: fumarate hydratase (EC 4.2.1.2).
  Fumarate + H2O => L-Malate; pH 7.4, 37 °C; Vmax 6.833e-05 ± 3.333e-06 mol s^-1 g^-1, Km(Fumarate) 0.121 ± 0.012 M
  L-Malate => H2O + Fumarate; pH 7.4, 37 °C; Vmax 0.00018 ± 3.333e-06 mol s^-1 g^-1, Km(L-Malate) 0.0073 ± 0.0004 M
Homo sapiens: fumarate hydratase (EC 4.2.1.2), FH (P07954). Source: Structural, biochemical and biophysical characterization of recombinant human fumarate hydratase (PMID 30761759).
  Fumarate + H2O => L-Malate; rate law Michaelis-Menten; recombinant; 22 °C; concentration(Fumarate) 3.125e-05 to 0.005 M, kcat/Km(Fumarate) 2e+05 ± 1e+04 M^-1 s^-1, Km(Fumarate) 0.00033 ± 2e-05 M, concentration(unknown compound) 0.0024 mg/ml, kcat 66 ± 1 s^-1
  Fumarate + H2O => L-Malate; rate law Michaelis-Menten; recombinant; 22 °C; concentration(unknown compound) 0.0024 mg/ml, concentration(Fumarate) 3.125e-05 to 0.005 M, Km(Fumarate) 0.0004 ± 4e-05 M, kcat/Km(Fumarate) 4.3e+05 ± 5e+04 M^-1 s^-1, kcat 175 ± 7 s^-1
  H2O + Fumarate => L-Malate; rate law Michaelis-Menten; recombinant; 22 °C; concentration(unknown compound) 0.0024 mg/ml, kcat/Km(Fumarate) 7.4e+05 ± 9e+04 M^-1 s^-1, Km(Fumarate) 0.00027 ± 3e-05 M, concentration(Fumarate) 3.125e-05 to 0.005 M, kcat 202 ± 7 s^-1
  H2O + Fumarate => L-Malate; rate law Michaelis-Menten; recombinant; 22 °C; kcat/Km(Fumarate) 1e+06 ± 1e+05 M^-1 s^-1, kcat 370 ± 10 s^-1, concentration(Fumarate) 3.125e-05 to 0.005 M, concentration(unknown compound) 0.0024 mg/ml, Km(Fumarate) 0.00037 ± 5e-05 M
  Fumarate + H2O => L-Malate; rate law Michaelis-Menten; recombinant; 22 °C; Km(Fumarate) 0.00028 ± 4e-05 M, concentration(unknown compound) 0.0024 mg/ml, kcat/Km(Fumarate) 9e+05 ± 1e+04 M^-1 s^-1, concentration(Fumarate) 3.125e-05 to 0.005 M, kcat 260 ± 10 s^-1
  H2O + Fumarate => L-Malate; rate law Michaelis-Menten; recombinant; 22 °C; kcat/Km(Fumarate) 6.4e+05 ± 9e+04 M^-1 s^-1, concentration(Fumarate) 3.125e-05 to 0.005 M, kcat 160 ± 10 s^-1, Km(Fumarate) 0.00025 ± 3e-05 M, concentration(unknown compound) 0.0024 mg/ml
  H2O + Fumarate => L-Malate; rate law Michaelis-Menten; recombinant; 22 °C; kcat/Km(Fumarate) 2e+05 ± 1e+04 M^-1 s^-1, concentration(unknown compound) 0.0024 mg/ml, kcat 60 ± 1 s^-1, concentration(Fumarate) 3.125e-05 to 0.005 M, Km(Fumarate) 0.00031 ± 2e-05 M
  L-Malate => Fumarate + H2O; rate law Michaelis-Menten; recombinant; 22 °C; concentration(L-Malate) 0.0005 to 0.05 M, concentration(unknown compound) 0.0024 mg/ml, Keq 6.8 ± 0.9, kcat/Km(L-Malate) 6.3e+04 ± 3000 M^-1 s^-1, Km(L-Malate) 0.00038 ± 2e-05 M, kcat 24.1 ± 0.4 s^-1
  L-Malate => Fumarate + H2O; rate law Michaelis-Menten; recombinant; 22 °C; concentration(L-Malate) 0.0005 to 0.05 M, Km(L-Malate) 0.0006 ± 0.0001 M, kcat/Km(L-Malate) 1e+05 ± 2e+04 M^-1 s^-1, kcat 59 ± 2 s^-1, Keq 7 ± 2, concentration(unknown compound) 0.0024 mg/ml
  L-Malate => H2O + Fumarate; rate law Michaelis-Menten; recombinant; 22 °C; concentration(unknown compound) 0.0024 mg/ml, kcat/Km(L-Malate) 2e+05 ± 1e+04 M^-1 s^-1, Km(L-Malate) 0.0012 ± 7e-05 M, kcat 245 ± 7 s^-1, Keq 4.9 ± 0.7, concentration(L-Malate) 0.0005 to 0.05 M
  L-Malate => Fumarate + H2O; rate law Michaelis-Menten; recombinant; 22 °C; concentration(L-Malate) 0.0005 to 0.05 M, kcat/Km(L-Malate) 1.2e+05 ± 1e+04 M^-1 s^-1, Keq 7 ± 1, Km(L-Malate) 0.0027 ± 0.0002 M, kcat 325 ± 4 s^-1, concentration(unknown compound) 0.0024 mg/ml
  L-Malate => H2O + Fumarate; rate law Michaelis-Menten; recombinant; 22 °C; concentration(unknown compound) 0.0024 mg/ml, kcat/Km(L-Malate) 1.3e+05 ± 2e+04 M^-1 s^-1, Km(L-Malate) 0.0029 ± 0.0004 M, Keq 5 ± 1, concentration(L-Malate) 0.0005 to 0.05 M, kcat 370 ± 7 s^-1
  H2O + Fumarate => L-Malate; rate law Reversible Michaelis-Menten; recombinant; 22 °C; concentration(L-Malate) 3.9e-05 to 0.04 M, concentration(unknown compound) 0.0024 mg/ml, kcat 170 ± 10 s^-1, kcat 280 ± 10 s^-1, concentration(Fumarate) 7.062e-06 to 0.004 M, Km(Fumarate) 0.0002 ± 4e-05 M, Km(L-Malate) 0.0014 ± 0.0003 M
  H2O + Fumarate => L-Malate; rate law Michaelis-Menten; recombinant; 22 °C; Km(Fumarate) 0.00024 ± 2e-05 M, kcat/Km(Fumarate) 1.58e+06 ± 1.5e+05 M^-1 s^-1, concentration(Fumarate) 3.125e-05 to 0.005 M, kcat 380 ± 15 s^-1, concentration(unknown compound) 0.0024 mg/ml
  L-Malate => Fumarate + H2O; rate law Michaelis-Menten; recombinant; 22 °C; concentration(L-Malate) 0.0005 to 0.05 M, kcat 185 ± 5 s^-1, kcat/Km(L-Malate) 3.1e+05 ± 1e+04 M^-1 s^-1, concentration(unknown compound) 0.0024 mg/ml, Km(L-Malate) 0.0006 ± 0.0001 M, Keq 5 ± 1
  H2O + Fumarate => L-Malate; rate law Michaelis-Menten; recombinant; 22 °C; Km(Fumarate) 0.0004 ± 2e-05 M, kcat 170 ± 30 s^-1, concentration(Fumarate) 3.125e-05 to 0.005 M, kcat/Km(Fumarate) 4.3e+05 ± 2e+04 M^-1 s^-1, concentration(unknown compound) 0.0024 mg/ml
  L-Malate => Fumarate + H2O; rate law Michaelis-Menten; recombinant; 22 °C; kcat 340 ± 10 s^-1, concentration(unknown compound) 0.0024 mg/ml, concentration(L-Malate) 0.0005 to 0.05 M, kcat/Km(L-Malate) 1e+05 ± 4e+04 M^-1 s^-1, Km(L-Malate) 0.0034 ± 0.0002 M, Keq 4 ± 2
Mycobacterium bovis: fumarate hydratase (EC 4.2.1.2). Source: Variant tricarboxylic acid cycle in Mycobacterium tuberculosis: identification of alpha-ketoglutarate decarboxylase (PMID 16027371).
  L-Malate => Fumarate + H2O
Mycobacterium smegmatis: fumarate hydratase (EC 4.2.1.2). Source: Variant tricarboxylic acid cycle in Mycobacterium tuberculosis: identification of alpha-ketoglutarate decarboxylase (PMID 16027371).
  L-Malate => Fumarate + H2O
Mycobacterium tuberculosis: fumarate hydratase (EC 4.2.1.2), fumC (P9WN93). Source: Variant tricarboxylic acid cycle in Mycobacterium tuberculosis: identification of alpha-ketoglutarate decarboxylase (PMID 16027371).
  L-Malate => H2O + Fumarate
Penicillium chrysogenum: fumarate hydratase (EC 4.2.1.2). Source: Measurement of intracellular metabolites of primary metabolism and adenine nucleotides in chemostat cultivated Penicillium chrysogenum (PMID 16508996).
  L-Malate => H2O + Fumarate
Pisum sativum: fumarate hydratase (EC 4.2.1.2). Source: Biochemical and molecular characterization of fumarase from plants: purification and characterization of the enzyme--cloning, sequencing, and expression of the gene (PMID 9390175).
  L-Malate => Fumarate + H2O; pH 8.3, 22 °C; concentration(L-Malate) 0 to 0.01 M, Km(L-Malate) 0.00045 M, Vmax 0.01083 mol s^-1 g^-1
  L-Malate => Fumarate + H2O; inhibited by Coenzyme A
  L-Malate => Fumarate + H2O; inhibited by Acetyl-CoA
  L-Malate => H2O + Fumarate; inhibited by ATP; rate law Competitive inhibition; pH 7.5, 22 °C; concentration(ATP) 0.00025 M, Km(L-Malate) 0.003 M, concentration(L-Malate) 0 to 0.01 M
Rattus norvegicus: fumarate hydratase (EC 4.2.1.2), Fh (P14408). Source: Physicochemical, catalytic, and immunochemical properties of fumarases crystallized separately from mitochondrial and cytosolic fractions of rat liver (PMID 7287666).
  Fumarate + H2O => L-Malate; tissue liver; rate law Michaelis-Menten; pH 7.3, 30 °C; Km(Fumarate) 1.3e-05 M, concentration(Fumarate) 5e-06 to 0.002 M, Vmax 0.0125 katal g^-1
  H2O + Fumarate => L-Malate; tissue liver; rate law Michaelis-Menten; pH 7.3, 30 °C; Vmax 0.01202 katal g^-1, concentration(Fumarate) 5e-06 to 0.002 M, Km(Fumarate) 1.5e-05 M
  H2O + Fumarate => L-Malate; tissue liver; rate law Michaelis-Menten; pH 7.3, 30 °C; concentration(Fumarate) 5e-06 to 0.002 M, Vmax 0.01217 katal g^-1, Km(Fumarate) 1.3e-05 M
  H2O + Fumarate => L-Malate; tissue liver; inhibited by Phosphate; rate law Michaelis-Menten; pH 7.3, 30 °C; Km(Fumarate) 0.00056 M, concentration(Fumarate) 5e-06 to 0.002 M, concentration(Phosphate) 0.001 M, Vmax 0.01217 katal g^-1
  Fumarate + H2O => L-Malate; tissue liver; inhibited by Phosphate; rate law Michaelis-Menten; pH 7.3, 30 °C; concentration(Fumarate) 5e-06 to 0.002 M, Vmax 0.01217 katal g^-1, Km(Fumarate) 0.000286 M, concentration(Phosphate) 0.01 M
  L-Malate => H2O + Fumarate; tissue liver; inhibited by Phosphate; rate law Michaelis-Menten; pH 7.3, 30 °C; Vmax 0.01217 katal g^-1, Km(L-Malate) 0.0006 M, concentration(Phosphate) 0.01 M, concentration(L-Malate) 5e-05 to 0.005 M
  L-Malate => Fumarate + H2O; tissue liver; rate law Michaelis-Menten; pH 7.3, 30 °C; Vmax 0.01217 katal g^-1, concentration(L-Malate) 5e-05 to 0.005 M, Km(L-Malate) 0.00014 M
  H2O + Fumarate => L-Malate; tissue liver; inhibited by Phosphate; rate law Michaelis-Menten; pH 7.3, 30 °C; concentration(Fumarate) 5e-06 to 0.002 M, concentration(Phosphate) 0.001 M, Km(Fumarate) 5.6e-05 M, Vmax 0.0125 katal g^-1
  Fumarate + H2O => L-Malate; tissue liver; inhibited by Phosphate; rate law Michaelis-Menten; pH 7.3, 30 °C; concentration(Fumarate) 5e-06 to 0.002 M, concentration(Phosphate) 0.01 M, Vmax 0.0125 katal g^-1, Km(Fumarate) 0.000333 M
  H2O + Fumarate => L-Malate; tissue liver; inhibited by Phosphate; rate law Michaelis-Menten; pH 7.3, 30 °C; Vmax 0.01202 katal g^-1, concentration(Phosphate) 0.01 M, Km(Fumarate) 0.000333 M, concentration(Fumarate) 5e-06 to 0.002 M
  H2O + Fumarate => L-Malate; tissue liver; inhibited by Phosphate; rate law Michaelis-Menten; pH 7.3, 30 °C; Vmax 0.01202 katal g^-1, concentration(Phosphate) 0.001 M, concentration(Fumarate) 5e-06 to 0.002 M, Km(Fumarate) 6.2e-05 M
  L-Malate => H2O + Fumarate; tissue liver; inhibited by Phosphate; rate law Michaelis-Menten; pH 7.3, 30 °C; concentration(Phosphate) 0.01 M, concentration(L-Malate) 5e-05 to 0.005 M, Km(L-Malate) 0.00059 M, Vmax 0.0125 katal g^-1
  L-Malate => Fumarate + H2O; tissue liver; rate law Michaelis-Menten; pH 7.3, 30 °C; Km(L-Malate) 0.00018 M, concentration(L-Malate) 5e-05 to 0.005 M, Vmax 0.0125 katal g^-1
Saccharomyces cerevisiae: fumarate hydratase (EC 4.2.1.2), FUM1 (P08417). Source: Effects of adenosine triphosphate and magnesium ions on the fumarase reaction (PMID 4976787).
  H2O + Fumarate => L-Malate; inhibited by ATP
  Fumarate + H2O => L-Malate; inhibited by GTP
  Fumarate + H2O => L-Malate; inhibited by GDP
  Fumarate + H2O => L-Malate; inhibited by ADP
  Fumarate + H2O => L-Malate; inhibited by ATP; rate law Competitive inhibition; pH 7, 23 °C; Ki(ATP) 5e-06 M, concentration(Fumarate) 1e-05 to 5e-05 M, concentration(ATP) 5e-06 to 5e-05 M
Sus scrofa: fumarate hydratase (EC 4.2.1.2), FH (P10173). Source: Purification and characterization of two types of fumarase from Escherichia coli (PMID 1917897).
  L-Malate => Fumarate + H2O; tissue heart; pH 7.3, 30 °C; Km(L-Malate) 4.2e-05 M
  L-Malate => Fumarate + H2O; tissue heart; inhibited by Pyromellitate; rate law Inhibition; pH 7.3, 30 °C; Ki(Pyromellitate) 1e-06 M
Sus scrofa: fumarate hydratase (EC 4.2.1.2), FH (P10173). Source: Effects of adenosine triphosphate and magnesium ions on the fumarase reaction (PMID 4976787).
  H2O + Fumarate => L-Malate; tissue heart; inhibited by ATP; rate law Competitive inhibition; pH 7, 23 °C; concentration(ATP) 4.2e-05 to 0.000166 M, concentration(Fumarate) 1e-05 to 5e-05 M, Ki(ATP) 3e-05 M
  H2O + Fumarate => L-Malate; tissue heart; inhibited by ATP; rate law Competitive inhibition; pH 8, 23 °C; concentration(Fumarate) 1e-05 to 5e-05 M, Ki(ATP) 0.0001 M, concentration(ATP) 4.2e-05 to 0.000166 M
Thermus thermophilus: fumarate hydratase (EC 4.2.1.2). Source: Purification and characterization of a thermostable class II fumarase from Thermus thermophilus (PMID 9647666).
  L-Malate => H2O + Fumarate; rate law Michaelis-Menten; pH 6.5, 75 °C; Km(L-Malate) 0.00012 M, concentration(L-Malate) 0 to 0.05 M, Vmax 0.008534 katal g^-1
  L-Malate => Fumarate + H2O; rate law Michaelis-Menten; pH 7, 75 °C; concentration(L-Malate) 0 to 0.05 M, Km(L-Malate) 0.00033 M, Vmax 0.01397 katal g^-1
  L-Malate => H2O + Fumarate; rate law Michaelis-Menten; pH 7.5, 75 °C; Vmax 0.02233 katal g^-1, concentration(L-Malate) 0 to 0.05 M, Km(L-Malate) 0.001 M
  L-Malate => H2O + Fumarate; rate law Michaelis-Menten; pH 6.5, 75 °C; Vmax 0.008 katal g^-1, concentration(L-Malate) 0 to 0.05 M, Km(L-Malate) 0.002 M
  L-Malate => Fumarate + H2O; rate law Michaelis-Menten; pH 7.5, 75 °C; Vmax 0.02 katal g^-1, Km(L-Malate) 0.014 M, concentration(L-Malate) 0 to 0.05 M